MNXR199061: reaction in the MetaNetX namespace

Reaction: 5,8-Dihydroxypsoralen = 5-hydroxyxanthotoxin
Not balanced or not checked.
Compounds:
- 5,8-Dihydroxypsoralen (MNXM1556136; keggC:C22444), C11H6O5, charge 0, SMILES O=C1C=CC2=C(O1)C(O)=C1OC=CC1=C2O
- 5-hydroxyxanthotoxin (MNXM5557; chebi:78326), C12H7O5, charge -1, SMILES COC1=C2OC(=O)C=CC2=C([O-])C2=C1OC=C2

The same reaction in each source database:
- KEGG R12890: 5,8-Dihydroxypsoralen <=> 5-Hydroxyxanthotoxin
